5-aminoimidazole ribonucleotide biosynthesis I

Organism: Mus musculus
Source: MouseCyc (gene list; steps from MetaCyc)

Identifier: PWY-6121
Pathway class: 5-Aminoimidazole Ribonucleotide Biosynthesis
Part of: superpathway of 5-aminoimidazole ribonucleotide biosynthesis; superpathway of purine nucleotides de novo biosynthesis I
Linked pathways: glycine -> glycine biosynthesis I; 5-amino-1-(5-phospho-β-D-ribosyl)imidazole -> inosine-5'-phosphate biosynthesis I
Expected taxonomic range: Bacteria; Eukaryota

Steps:
1. 5-phospho-α-D-ribose 1-diphosphate + L-glutamine + H2O => 5-phospho-β-D-ribosylamine + diphosphate + L-glutamate (EC 2.4.2.14; PRPPAMIDOTRANS-RXN)
2. 5-phospho-β-D-ribosylamine + ATP + glycine => H+ + ADP + phosphate + N1-(5-phospho-β-D-ribosyl)glycinamide (EC 6.3.4.13; GLYRIBONUCSYN-RXN)
3. an N10-formyltetrahydrofolate + N1-(5-phospho-β-D-ribosyl)glycinamide => a tetrahydrofolate + N2-formyl-N1-(5-phospho-β-D-ribosyl)glycinamide + H+ (EC 2.1.2.2; GART-RXN)
4. ATP + N2-formyl-N1-(5-phospho-β-D-ribosyl)glycinamide + L-glutamine + H2O => H+ + L-glutamate + ADP + phosphate + 2-(formamido)-N1-(5-phospho-β-D-ribosyl)acetamidine (EC 6.3.5.3; FGAMSYN-RXN)
5. ATP + 2-(formamido)-N1-(5-phospho-β-D-ribosyl)acetamidine => H+ + ADP + phosphate + 5-amino-1-(5-phospho-β-D-ribosyl)imidazole (EC 6.3.3.1; AIRS-RXN)

Genes (4): Ppat, Ifnar1, Pfas, Gart
